Organism: Arabidopsis thaliana
Source: AGRIS AtRegNet

Targets (1):
- BGLU46 (AT1G61820), beta glucosidase 46: direct, Taylor-Teeples et al. 2014, PMID 25533953

Regulon: HAM1 regulon
Regulator gene: AT2G45160, GRAS family transcription factor
